# Ganglioside GD1c(d20:1(4E))

SwissLipids class SLM:000758459.
Synonyms: N-acetyl-alpha-neuraminosyl-(2->8)-N-acetyl-alpha-neuraminosyl-(2->3)-beta-D-galactosyl-(1->3)-N-acetyl-beta-D-galactosaminyl-(1->4)-beta-D-galactosyl-(1->4)-beta-D-glucosyl-(1<->1')-ceramide(d20:1(4E))(2-)
Parent class: Ganglioside GD1c
Formula: C69H115N4O39R
SMILES: O[C@H]1[C@H]([C@H](O[C@H]([C@@H]1O)O[C@@H]2[C@H](O[C@@H](OC[C@@H]([C@@H](/C=C/CCCCCCCCCCCCCCC)O)NC(=O)*)[C@@H]([C@H]2O)O)CO)CO)O[C@H]3[C@@H]([C@H]([C@@H](O)[C@H](O3)CO)O[C@H]4[C@@H]([C@@H](O[C@]5(O[C@]([C@@H]([C@H](C5)O)NC(C)=O)([C@@H]([C@H](O[C@]6(O[C@]([C@@H]([C@H](C6)O)NC(C)=O)([C@@H]([C@@H](CO)O)O)[H])C(=O)[O-])CO)O)[H])C([O-])=O)[C@H]([C@H](O4)CO)O)O)NC(C)=O
ChEBI: CHEBI:141658
Lipid structures in the class: 85